Pathway figure: Roles of PTMs in regulating tumor angiogenesis through the Notch signaling pathway
Paper: Posttranslational modifications in regulating Notch signaling pathway and tumor angiogenesis: from molecular mechanisms to therapeutic applications. Jiaan Wang, et al. J Mol Cell Biol. 2025 Nov;17(11). PMC13228142, F4
Text mining of the figure suggests these Homo sapiens genes: NOTCH1, DLL4, JAG1, SPARC, NOTCH4, NOTCH2, HES1, HEY, FBXW7, HEY1, TRIM28

Caption: The roles of PTMs in regulating tumor angiogenesis through the Notch signaling pathway. (A) The hypoxic tumor microenvironment alters glycosylation status. Glycosylated galectin-3 secretion downregulates DLL4 expression. Concurrently, this enhances the JAG1–Notch interaction, promoting angiogenesis. (B) In melanoma, FBXW7 mutation impedes Notch1 degradation via the phosphorylation–ubiquitination pathway. This results in sustained Notch signaling activation, driving tumor angiogenesis. (C) Conditioned medium from SPARC-overexpressing neuroblastoma (pSPARC-CM) inhibits Notch signaling molecule expression. It also suppresses transcription of Stat3 target genes phosphorylated at Tyr-705/Ser-727, inhibiting HMEC proliferation and inducing apoptosis. (D) TRIM28/UBC9 mediates SUMOylation of HEY1, promoting its dimerization and binding to E-box elements. This inhibits upstream target gene expression in the Notch and VEGFR/FGFR signaling pathways, ultimately suppressing tumor angiogenesis
